LINC01711 (Homo sapiens): relations recorded in Comparative Toxicogenomics Database

LINC01711 is affected by bisphenol A [PMID 31715268]; rotenone [PMID 29955902]; valproic acid [PMID 29154799].